# Phycodnaviridae ribonuclease III
KEGG ortholog K27558

Functional classification:
KEGG Orthology (KO) > Not Included in Pathway or Brite > Unclassified: genetic information processing > Viral proteins
